Bornyl acetate (USAN)
KEGG drug D09740

[Properties]
* Formula: C12H20O2
* Exact mass: 196.1463
* Mol weight: 196.29

[Efficacy]
* Sedative

[Comment]
* monoterpene
* Same as: C11338

[Cross-references]
* CAS: 20347-65-3
* PubChem: 124490480
* ChEBI: 3151
* LigandBox: D09740
